Caption: Different pathways of the anti-inflammatory properties of the VN: activation of the HPA axis (blue) through vagal afferents, the cholinergic anti-inflammatory pathway through vago-parasympathetic (red) and sympathetic (purple) reflexes. Targeting the VN for its anti-inflammatory properties (orange) in chronic inflammatory diseases such as inflammatory bowel disease appears as potentially effective therapeutics. Ach, acetylcholine; CAN, central autonomic network; CCK, cholecystokinin; DMNV, dorsal motor nucleus of the vagus nerve; EPI, epinephrine; HPA, hypothalamic–pituitary–adrenal; NE, norepinephrine; NTS, nucleus tractus solitarius; TNFα, tumor necrosis factor-alpha; VN, vagus nerve; α7nAChR, alpha7nicotinic acetylcholine receptor.
Paper: The Vagus Nerve in the Neuro-Immune Axis: Implications in the Pathology of the Gastrointestinal Tract. Bruno Bonaz, et al. Front Immunol. 2017;8:1452. PMC5673632, F1
Pathway figure: Different pathways of the anti-inflammatory properties of the VN: activation of the HPA axis (blue) through vagal afferents, the cholinergic anti-inflammatory pathway through vago-parasympathetic (red) and sympathetic (purple) reflexes
